Drug: Prexigebersen (USAN/INN)
KEGG drug D11165

## Properties
Formula: C177H224N63O110P17
Exact mass: 5517.9410
Mol weight: 5520.58
Type: Antisense oligonucleotide

## Efficacy
Antineoplastic

## Targets
GRB2 (mRNA)

## Classification
Target-based classification of drugs > Not elsewhere classified > Environmental information processing > Signaling adaptor > GRB2

## Comment
Treatment of hematological malignancies, inflammation, and auto-immune diseases

## Cross-references
CAS: 202484-91-1
PubChem: 376219089
